ANKRD18A (Homo sapiens): relations recorded in Comparative Toxicogenomics Database
Pathway Commons computed the links between genes from records about chemicals. Many just mean that two genes share a chemical or a treatment in the cited papers.

ANKRD18A has its expression controlled by NOG [PMID 27188386].
ANKRD18A is affected by N(alpha)-methyl-L-tryptophan [PMID 31054353]; Resveratrol [PMID 19167446]; benzo[a]pyrene [PMID 22316170, 32234424]; bisphenol A [PMID 29718440]; coumestrol [PMID 19167446]; dorsomorphin [PMID 27188386]; entinostat [PMID 27188386]; folic acid [PMID 21867686]; p-chloromercuribenzoic acid [PMID 27188386]; paracetamol [PMID 26690555]; perfluorooctane-1-sulfonic acid [PMID 27153767]; phenylmercury acetate [PMID 27188386]; trichostatin A [PMID 24935251, 27188386, 28542535]; urethane [PMID 28818685]; valproic acid [PMID 23179753, 26272509, 27188386, 29154799]; vorinostat [PMID 27188386].